TAF2
Organism: Homo sapiens
Identifier: Q6P1X5
Protein name: Transcription initiation factor TFIID subunit 2

Regulation collected from pathway and interaction resources:
TAF1 (Transcription initiation factor TFIID subunit 1) acts on TAF2 [BioGRID, HINT, HPRD, PhosphoPoint, SPIKE; PMID 10469661, 27007846, 30442764, 33795473, 33958484, 36201575, 38127763, 7680771, 14580349, 16713569]
NR1I2 (Nuclear receptor subfamily 1 group I member 2) induces transcription of TAF2 [HTRI, HTRIdb, DoRothEA confidence D; PMID 19129222]
Binding partners, no direction known: TAF6 [HINT, HPRD; PMID 27007846, 30442764, 33795473, 33958484, 36201575, 38127763, 14580349]; TAF8 [HINT, HPRD; PMID 27007846, 30442764, 33795473, 33958484, 33961781, 36201575, 38127763, 14580349]

Intercellular roles and location: intracellular